Compound: Vancomycin
KEGG compound C06689

[Properties]
  Formula: C66H75Cl2N9O24
  Exact mass: 1447.4302
  Mol weight: 1449.25

[Reactions]
  dTDP-L-vancosamine + Desvancosaminyl-vancomycin <=> dTDP + Vancomycin (R10833, EC 2.4.1.322)

[Pathways]
  Biosynthesis of vancomycin group antibiotics (map01055)
  Metabolic pathways (map01100)
  Biosynthesis of secondary metabolites (map01110)
  Vancomycin resistance (map01502)
  Two-component system (map02020)

[Classification]
  Compounds with biological roles > Antibiotics > Polyketides and nonribosomal peptides > Non-ribosomal peptides
  Secondary metabolites in pathway maps [br08011.html] > Biosynthetic pathways and modules of secondary metabolites

[Comment]
  Same as: D00212

[Cross-references]
  CAS: 1404-90-6
  PubChem: 8914
  KNApSAcK: C00016052
  NIKKAJI: J34.275K
